rno-miR-205
Rattus norvegicus, miRTarBase

Content: experimentally tested microRNA to target interactions; genes are those of the organism named

Repressed targets with strong evidence (1):
- Gnb3 (G protein subunit beta 3): Immunofluorescence, Luciferase reporter assay, Microarray, qRT-PCR, Western blotting (site GAGGAAGAGGUGGGAAGCCAUGAAGGC); PMID 34277765
